Data on one enzyme class from the literature (BRENDA) (part 2 of 8)
Reaction: (2R,3S)-3-isopropylmalate + NAD+ = (2S)-2-isopropyl-3-oxosuccinate + NADH + H+

Substrates and products (continued):
- D-malate + NAD+ -> pyruvate + NADH + CO2 (19% of the activity with 3-isopropylmalate); Acidithiobacillus ferrooxidans [Kawaguchi 1993]
- DL-3-isopropylmalate + NAD+ -> DL-isopropyl-3-oxosuccinate + NADH + H+; Thermus thermophilus [Suzuki 2002]
- erythro-Lg-beta-isopropylmalate + NAD+ <=> ?; Pseudomonas aeruginosa [Rabin 1969]
- ethylmalate + NAD+ -> 2-oxopentanoate + NADH + H+ + CO2; Escherichia coli [Wallon 1997b]
- homoisocitrate + NAD+ -> ? + NADH + H+; Sulfolobus acidocaldarius, Sulfolobus acidocaldarius MW001 [Takahashi 2016]
- isopropylmalate + NAD+ -> ?; Escherichia coli [Wallon 1997b]
- malate + NAD+ -> 3-oxosuccinate + NADH + H+; Sulfurisphaera tokodaii [Suzuki 1997]
- malate + NAD+ -> pyruvate + NADH + H+ + CO2; Thermus thermophilus, Acidithiobacillus ferrooxidans [Dean 1995, Matsunami 1998]
- malate + NADP+ -> pyruvate + NADPH + CO2; Thermus thermophilus [Dean 1995]
- propylmalate + NAD+ <=> ?; Escherichia coli [Wallon 1997b]
- tartrate + NAD+ -> ?; Thermus thermophilus [Dean 1995]
- tartrate + NADP+ -> ?; Thermus thermophilus [Dean 1995]
- tert-butylmalate + NAD+ -> 2-hydroxy-4,4-dimethylpentanoate + NADH + H+ + CO2; Escherichia coli [Wallon 1997b]
- threo-D-3-isopropylmalate + NAD+ -> ? (domain 1 binds the coenzyme NAD+, while the substrate 3-isopropylmalate binds mainly to domain 2); Vibrio sp., Escherichia coli, Thermus thermophilus, Vibrio sp. I5 [Graczer 2009]
- threo-DL-isopropylmalate + NAD+ -> 2-isopropyl-3-oxosuccinate + NADH; Thermus thermophilus [Watanabe 2006a, Watanabe 2006b]

Cofactors:
- NAD+; Bacillus subtilis, Thermus thermophilus, Acidithiobacillus ferrooxidans, Acetobacter aceti, Candida albicans, Cyberlindnera jadinii, Saccharomyces cerevisiae, Escherichia coli, [Bacillus] caldotenax, [Bacillus] caldolyticus, Weizmannia coagulans, Citrobacter freundii, Bacillus sp. (in: Bacteria), Clostridium butyricum, Salmonella enterica subsp. enterica serovar Typhimurium, Pseudomonas aeruginosa, Sulfolobus sp., Mycobacterium tuberculosis, Arabidopsis thaliana, Sulfurisphaera tokodaii, Shewanella oneidensis, Shewanella benthica [Onodera 1991, Yamada 1990, Inagaki 1990, Kakinuma 1989, Okumura 1988, Katsube 1988, Jenkinson 1988, Hamasawa 1987, Sekiguchi 1986a, Sekiguchi 1986b, Urano 1985, Karube 1984, Sekiguchi 1984, Kato 1984, Ishi 1983, Tanaka 1981, Hsu 1980, Parsons 1970, Rabin 1969, Parsons 1969, Burns 1963, Croft 1987, Wallon 1997a, Searles 1988, Dean 1995]
- NAD+; further papers [Suzuki 2001, Aoshima 1997, Akanuma 1997, Chen 1996, Qu 2001, Matsunami 1998, Yoda 1995, Kawaguchi 1993, Wallon 1997b, Moriyma 1995, Tsuchiya 1997, Singh 2005, Suzuki 2002, Nozawa 2005, Watanabe 2006a, Watanabe 2006b, Hajdu 2009, Sasaki 2008, Graczer 2016, Hamajima 2014, Hamajima 2016, Pallo 2014, Graczer 2015, Lee 2016, Sharma 2015]
- NAD+; further papers [He 2013]
- NAD+ (Km value 0.15 mM, NAD+ is favoured over NADP+); Sulfurisphaera tokodaii [Suzuki 1997]
- NAD+ (NAD+ binding induces a conformational transition in IMDH); Thermus thermophilus [Hurley 1994]
- NAD+ (cofactor binding structure, 100fold preference to NADP+); Escherichia coli [Lunzer 2005]
- NAD+ (dependent on); Sulfolobus acidocaldarius [Takahashi 2016]
- NAD+ (dependent on, cofactor specificity-determining residues, overview); Thermus thermophilus, Leptospira interrogans, Salmonella enterica subsp. enterica serovar Typhimurium, Clostridium pasteurianum, Bacteroides fragilis, Brassica napus, Arthrospira platensis, Acidithiobacillus ferrooxidans, Azotobacter vinelandii, Agrobacterium tumefaciens, Saccharomyces cerevisiae, Aspergillus niger, Zymoseptoria tritici, Eremothecium gossypii, Ogataea angusta, Cyberlindnera jadinii, [Candida] boidinii, Scheffersomyces stipitis, Candida maltosa, Escherichia coli, Mycobacterium tuberculosis variant bovis, Thermus aquaticus [Kalinina 2006]
- NAD+ (specific for NAD+, activity drops to less than 5% when NADP+ is substituted for NAD+); Saccharomyces cerevisiae [Kohlhaw 1988]
- NAD+ (the acidic tip of IPM-Glu88 is likely to interact with the nicotinamide mononucleotide ribose of NAD+ in the ternary complex. This structure clearly explains the substrate specificity of IPMDH); Acidithiobacillus ferrooxidans [Imada 1998]
- NADH; Sulfolobus sp., Mycobacterium tuberculosis, Thermus thermophilus [Yoda 1995, Singh 2005, Merli 2010, Suzuki 2010, Nango 2009]
- NADP+; Thermus thermophilus [Dean 1995]
- NADP+ (Km value 3.9 mM, NAD+ is favoured over NADP+); Sulfurisphaera tokodaii [Suzuki 1997]
- NADP+ (can not substitute for NAD+); Salmonella enterica subsp. enterica serovar Typhimurium [Burns 1963]

Metals and ions:
- Ca2+ (0.5 mM, very minor stimulatory effect); Saccharomyces cerevisiae [Hsu 1980]
- Cd2+ (0.5 mM, slight activation); Weizmannia coagulans [Sekiguchi 1984]
- Cd2+ (divalent cation required); Sulfolobus sp. [Yoda 1995]
- Cd2+ (divalent cation required, 93% of the activity with Mn2+); Sulfolobus sp. [Yoda 1995]
- Cd2+ (divalent cation required, Mn2+ and Cd2+ are about equally effective at 0.5 mM); Saccharomyces cerevisiae [Kohlhaw 1988, Hsu 1980]
- Cd2+ (required for activity, 0.2 M); Sulfolobus sp. [Yoda 1995]
- Co2+ (0.5 mM, activates); Weizmannia coagulans [Sekiguchi 1984]
- Co2+ (divalent cation required); Sulfolobus sp. [Yoda 1995]
- Co2+ (divalent cation required, 43% of the activity with Mn2+); Sulfolobus sp. [Yoda 1995]
- Co2+ (divalent cation required, at 0.5 mM Mn2+ causes optimal stimulation followed by Mg2+ and Co2+); Salmonella enterica subsp. enterica serovar Typhimurium [Parsons 1970]
- Co2+ (divalent cations required 0.5 mM, Co2+ is 73% as effective as Mn2+ or Co2+); Saccharomyces cerevisiae [Kohlhaw 1988, Hsu 1980]
- Co2+ (required for activity, 0.2 M); Sulfolobus sp. [Yoda 1995]
- Fe2+ (0.5 mM, very minor stimulatory effect); Saccharomyces cerevisiae [Hsu 1980]
- K+; Thermus thermophilus, Bacillus subtilis [Wallon 1997b, Ohkuri 2007]
- K+ (0.3 mM required for optimal activity); Escherichia coli [Wallon 1997b]
- K+ (1.5fold stimulation, optimal concentration: 0.2 M); Sulfolobus sp. [Yoda 1995]
- K+ (about 1.5fold stimulation, optimal concentration around 0.2 M); Sulfolobus sp. [Yoda 1995]
- K+ (activates); Thermus thermophilus [Graczer 2015]
- K+ (in 1.1 M potassium phosphate buffer, pH 7.6, the activity is over 20times that in 0.1 M sodium phosphate. Optimal KCl concentration is above 2 M, enhances activity 20times); Thermus thermophilus [Yamada 1990]
- K+ (monovalent cation required); Acidithiobacillus ferrooxidans [Kawaguchi 1993]
- K+ (monovalent cation required, maximal activity at 0.05 M); Salmonella enterica subsp. enterica serovar Typhimurium [Parsons 1970]
- K+ (slight stimulation, but not essential. Optimal concentration 0.2 M); Sulfolobus sp. [Yoda 1995]
- Mg2+; Thermus thermophilus, Vibrio sp., Escherichia coli, Sulfurisphaera tokodaii [Wallon 1997b, Watanabe 2006a, Watanabe 2006b, Graczer 2009, Sasaki 2008, Merli 2010, Suzuki 2010, Nango 2009]
- Mg2+ (0.5 mM, activates); Weizmannia coagulans [Sekiguchi 1984]
- Mg2+ (1.0 mM, enhances activity 4.7fold); Acidithiobacillus ferrooxidans [Kawaguchi 1993]
- Mg2+ (divalent cation required); Sulfolobus sp. [Yoda 1995]
- Mg2+ (divalent cation required, 76% of the activity with Mn2+); Sulfolobus sp. [Yoda 1995]
- Mg2+ (divalent cation required, at 0.5 mM Mn2+ causes optimal stimulation followed by Mg2+ and Co2+); Salmonella enterica subsp. enterica serovar Typhimurium [Parsons 1970]
- Mg2+ (divalent cation required, most active in presence of 0.1 mM Mn2+ or 1 mM Mg2+); Thermus thermophilus [Yamada 1990]
- Mg2+ (divalent cation required, saturation is reached at 0.2 mM, activity with Mn2+ is twice as high as with Mg2+); Escherichia coli [Wallon 1997b]
- Mg2+ (divalent cations required 0.5 mM Mg2+ is 62% as effective as Mn2+ or Co2+); Saccharomyces cerevisiae [Kohlhaw 1988, Hsu 1980]
- Mg2+ (required); Mycobacterium tuberculosis, Sulfolobus acidocaldarius [Singh 2005, Takahashi 2016]
- Mg2+ (required for activity, 0.2 M); Sulfolobus sp. [Yoda 1995]
- Mn2+; Thermus thermophilus, Bacillus subtilis, Escherichia coli [Wallon 1997b, Graczer 2007, Ohkuri 2007, Hajdu 2009, Merli 2010]
- Mn2+ (0.5 mM, activates); Weizmannia coagulans [Sekiguchi 1984]
- Mn2+ (1.0 mM, enhances activity 4.2fold); Acidithiobacillus ferrooxidans [Kawaguchi 1993]
- Mn2+ (activates); Thermus thermophilus [Graczer 2015]
- Mn2+ (divalent cation required); Sulfolobus sp. [Yoda 1995]
- Mn2+ (divalent cation required, Mn2+ and Cd2+ are about equally effective at 0.5 mM); Saccharomyces cerevisiae [Kohlhaw 1988, Hsu 1980]
- Mn2+ (divalent cation required, at 0.5 mM Mn2+ causes optimal stimulation followed by Mg2+ and Co2+); Salmonella enterica subsp. enterica serovar Typhimurium [Parsons 1970]
- Mn2+ (divalent cation required, maximum activity in presence of Mn2+); Sulfolobus sp. [Yoda 1995]
- Mn2+ (divalent cation required, most active in presence of 0.1 mM Mn2+ or 1 mM Mg2+); Thermus thermophilus [Yamada 1990]
- Mn2+ (divalent cation required, saturation is reached at 0.2 mM, activity with Mn2+ is twice as high as with Mg2+); Escherichia coli [Wallon 1997b]
- Mn2+ (required); Mycobacterium tuberculosis, Thermus thermophilus [Singh 2005, Graczer 2016, Pallo 2014]
- Mn2+ (required for activity, 0.2 M); Sulfolobus sp. [Yoda 1995]
- Mn2+ (required. Only the metal-threo-D-3-isopropylmalate complex, but neither the metal-ion nor the free threo-D-3-isopropylmalate itself, is efficient in stabilizing the native protein conformation. In the absence of metal ion, only a very marginal extent of domain closure takes place); Thermus thermophilus [Graczer 2011a]
- NH4+ (NH4Cl, optimal concentration is about 0.4 M, enhances activity 18times); Thermus thermophilus [Yamada 1990]
- NH4+ (activates); Thermus thermophilus [Graczer 2015]
- NH4+ (monovalent cation required); Acidithiobacillus ferrooxidans [Kawaguchi 1993]
- NH4+ (monovalent cations required, NH4+ can partially replace K+); Salmonella enterica subsp. enterica serovar Typhimurium [Parsons 1970]
- Rb+ (RbCl enhances activity); Thermus thermophilus [Yamada 1990]
- Zn2+ (0.5 mM, very minor stimulatory effect); Saccharomyces cerevisiae [Hsu 1980]

Activators (+):
- DTT; Thermus thermophilus [Graczer 2007]

Inhibitors (-):
- (2S,3S)-3-methylmercaptomalate (strong competitive inhibitor); Thermus thermophilus [Nango 2009]
- 1,2-Cyclohexanediamine-N,N,N',N'-tetraacetate; Thermus thermophilus [Yamada 1990]
- Ba2+; Salmonella enterica subsp. enterica serovar Typhimurium [Parsons 1970, Burns 1963]
- Ca2+; Salmonella enterica subsp. enterica serovar Typhimurium [Parsons 1970, Burns 1963]
- Ca2+ (0.5 mM, 32% inhibition); Weizmannia coagulans [Sekiguchi 1984]
- Co2+ (above 0.5 mM); Salmonella enterica subsp. enterica serovar Typhimurium [Parsons 1970]
- Cu2+; Saccharomyces cerevisiae [Kohlhaw 1988, Hsu 1980]
- Cu2+ (0.5 mM, 77% inhibition); Weizmannia coagulans [Sekiguchi 1984]
- Fe2+ (0.5 mM, 41% inhibition); Weizmannia coagulans [Sekiguchi 1984]
- iodoacetamide (5 mM, 50% inhibition); Acidithiobacillus ferrooxidans [Kawaguchi 1993]
- iodoacetamide (50 mM, slight inhibition); Salmonella enterica subsp. enterica serovar Typhimurium [Parsons 1970, Parsons 1969]
- iodoacetate (5 mM, 50% inhibition); Acidithiobacillus ferrooxidans [Kawaguchi 1993]
- iodoacetate (50 mM, slight inhibition); Salmonella enterica subsp. enterica serovar Typhimurium [Parsons 1970, Parsons 1969]
- isocitrate; Thermus thermophilus [Dean 1995]
- K+ (250 mM KCl, 23% inhibition); Weizmannia coagulans [Sekiguchi 1984]
- K+ (above 1 M, slight inhibition); Salmonella enterica subsp. enterica serovar Typhimurium [Parsons 1970, Parsons 1969]
- leucine; Acidithiobacillus ferrooxidans [Inagaki 1990]
- Li+; Salmonella enterica subsp. enterica serovar Typhimurium [Parsons 1970]
- Mn2+ (above 0.5 mM); Salmonella enterica subsp. enterica serovar Typhimurium [Parsons 1970]
- N-ethylmaleimide; Salmonella enterica subsp. enterica serovar Typhimurium [Parsons 1970, Parsons 1969]
- NaCl (250 mM, 48% inhibition); Weizmannia coagulans [Sekiguchi 1984]
- NADH (NADH always produces competitive inhibition patterns with respect to NAD and noncompetitive inhibition patterns with respect to the substrates); Thermus thermophilus [Dean 1995]
- NEM; Salmonella enterica subsp. enterica serovar Typhimurium [Parsons 1969]
- NEM (5 mM, 50% inhibition); Acidithiobacillus ferrooxidans [Kawaguchi 1993]
- NEM (5 mM, 50% inhibition, not reversed by 2-mercaptoethanol); Salmonella enterica subsp. enterica serovar Typhimurium [Parsons 1970]
- Ni2+; Saccharomyces cerevisiae [Kohlhaw 1988, Hsu 1980]
- O-isobutenyloxalylhydroxamate (O-isobutenyloxalylhydroxamate binds to the active site of enzyme in a mode similar to the substrate isopropylmalate); Mycobacterium tuberculosis [Singh 2005]
- p-hydroxymercuribenzoate; Salmonella enterica subsp. enterica serovar Typhimurium [Parsons 1969]
- p-hydroxymercuribenzoate (pH 9.0, 2 mM, complete inhibition, reversed by 2-mercaptoethanol); Salmonella enterica subsp. enterica serovar Typhimurium [Parsons 1970]
- PCMB; Salmonella enterica subsp. enterica serovar Typhimurium [Parsons 1970, Parsons 1969]
- PCMB (0.2 mM, 90% inhibition); Weizmannia coagulans [Sekiguchi 1984]
- PCMB (5 mM, 50% inhibition); Acidithiobacillus ferrooxidans [Kawaguchi 1993]
- Tartrate; Thermus thermophilus [Dean 1995]
- Zn2+; Salmonella enterica subsp. enterica serovar Typhimurium [Burns 1963]

Ki:
- 0.000062 mM for (2S,3S)-3-methylmercaptomalate (pH 7.8, 60°C); Thermus thermophilus [Nango 2009]

KM:
- Michaelis-Menten kinetics of recombinant wild-type and mutant enzymes at different temperatures, overview; Sulfurisphaera tokodaii [Sasaki 2008]
- the Km-value for NAD+ ranges from 0.054 mM to 0.15 mM when enzyme concentration varies from 0.008 mg/ml to 0.16 mg/ml, the Km-value for 3-isopropylmalate ranges from 0.023 mM to 0.042 mM when enzyme concentration varies from 0.008 mg/ml to 0.16 mg/ml; Saccharomyces cerevisiae [Kohlhaw 1988, Hsu 1980]
- thermodynamic and kinetics analysis, overview; Escherichia coli [Hajdu 2009]
- 0.000017 mM for isopropylmalate (pH 7.3, 21°C, cofactor: NAD+, wild-type enzyme); Thermus thermophilus [Dean 1995]
- 0.00048 mM for isopropylmalate (pH 7.3, 21°C, cofactor: NAD+, mutant enzyme E87G); Thermus thermophilus [Dean 1995]
- 0.001 mM for isopropylmalate (pH 8.0, 40°C, mutant enzyme C275T); Thermus thermophilus [Suzuki 2001]
- 0.0011 mM for D-3-ethylmalate (pH 8.0); Sulfurisphaera tokodaii [Suzuki 1997]
- 0.0012 mM for D-3-isopropylmalate (pH 8.0); Sulfurisphaera tokodaii [Suzuki 1997]
- 0.0012 mM for isopropylmalate (pH 8.0, 40°C, mutant enzyme G376A); Thermus thermophilus [Suzuki 2001]
- 0.00125 mM for isopropylmalate (pH 8.0, 40°C, wild-type enzyme); Thermus thermophilus [Suzuki 2001]
- 0.0013 mM for isopropylmalate (pH 8.0, 40°C, mutant enzyme A31G/G43A/A709G); Thermus thermophilus [Suzuki 2001]
- 0.0015 mM for D-3-isobutylmalate (pH 8.0); Sulfurisphaera tokodaii [Suzuki 1997]
- 0.002 mM for DL-3-isopropylmalate (pH 8.0, 60°C, mutant V126G); Thermus thermophilus [Suzuki 2002]
- 0.0022 mM for NAD+ (pH 8.0, 25°C, wild-type enzyme); Thermus thermophilus [Akanuma 2019]
- 0.0023 mM for D-3-t-butylmalate (pH 8.0); Sulfurisphaera tokodaii [Suzuki 1997]
- 0.0024 mM for isopropylmalate (pH 8.0, 40°C, mutant enzyme G43A); Thermus thermophilus [Suzuki 2001]
- 0.0026 mM for DL-3-isopropylmalate (pH 8.0, 60°C, mutant V126A); Thermus thermophilus [Suzuki 2002]
- 0.0027 mM for DL-3-isopropylmalate (pH 8.0, 60°C, mutant V126T); Thermus thermophilus [Suzuki 2002]
- 0.00298 mM for isopropylmalate (pH 7.3, 21°C, cofactor: NADP+, wild-type enzyme); Thermus thermophilus [Dean 1995]
- 0.0032 mM for DL-3-isopropylmalate (pH 8.0, 60°C, mutant V126S); Thermus thermophilus [Suzuki 2002]
- 0.00321 mM for NAD+ (pH 7.3, 21°C, reaction with isopropylmalate, wild-type enzyme); Thermus thermophilus [Dean 1995]
- 0.0035 mM for (2R,3S)-3-isopropylmalate (wild type enzyme, at pH 7.5 and 25°C); Arabidopsis thaliana [Lee 2016]
- 0.0037 mM for D-3-methylmalate (pH 8.0); Sulfurisphaera tokodaii [Suzuki 1997]
- 0.0039 mM for 3-isopropylmalate (pH 7.5, 70°C, recombinant mutant F3S/S232G); Sulfurisphaera tokodaii [Sasaki 2008]
- 0.0044 mM for 3-isopropylmalate (pH 7.5, 70°C, recombinant mutant L288P); Sulfurisphaera tokodaii [Sasaki 2008]
- 0.0044 mM for DL-3-isopropylmalate (pH 8.0, 60°C, wild-type); Thermus thermophilus [Suzuki 2002]
- 0.0047 mM for (2R,3S)-3-isopropylmalate (acIPMDH-ML, pH 8.0, 40°C); synthetic construct [Furukawa 2020]
- 0.005 mM for (2R,3S)-3-isopropylmalate (at pH 8.0 and 60°C); Sulfolobus acidocaldarius [Takahashi 2016]
- 0.005 mM for DL-3-isopropylmalate (pH 8.0, 60°C, mutant V126M); Thermus thermophilus [Suzuki 2002]
- 0.0053 mM for (2R,3S)-3-isopropylmalate (ancIPMDH-IQ, pH 8.0, 40°C); synthetic construct [Furukawa 2020]
- 0.0053 mM for isopropylmalate (pH 7.3, 21°C, cofactor: NAD+, mutant enzyme E87Q); Thermus thermophilus [Dean 1995]
- 0.0055 mM for 3-isopropylmalate (pH 7.5, 70°C, recombinant wild-type enzyme); Sulfurisphaera tokodaii [Sasaki 2008]
- 0.0058 mM for D-3-isopentylmalate (pH 8.0); Sulfurisphaera tokodaii [Suzuki 1997]
- 0.0061 mM for DL-3-isopropylmalate (pH 8.0, 60°C, mutant V126E); Thermus thermophilus [Suzuki 2002]
- 0.0061 mM for threo-D,L-isopropylmalate (pH 7.6, 70°C, recombinant wild-type enzyme); Thermus thermophilus [Watanabe 2006a]
- 0.0063 mM for (2R,3S)-3-isopropylmalate (mutant enzyme Y181H, at pH 7.5 and 25°C); Arabidopsis thaliana [Lee 2016]
- 0.0063 mM for threo-D,L-isopropylmalate (pH 7.6, 70°C, recombinant mutant V181T/P324T/A335E); Thermus thermophilus [Watanabe 2006a]
- 0.0067 mM for 3-isopropylmalate (pH 7.5, 70°C, recombinant mutant F3S/L288P); Sulfurisphaera tokodaii [Sasaki 2008]
- 0.007 mM for threo-D,L-isopropylmalate (pH 7.6, 70°C, recombinant mutant L134N); Thermus thermophilus [Watanabe 2006a]
- 0.0074 mM for (2R,3S)-3-isopropylmalate (mutant enzyme Y181F, at pH 7.5 and 25°C); Arabidopsis thaliana [Lee 2016]
- 0.0076 mM for 3-isopropylmalate (pH 7.5, 70°C, recombinant mutant F3S); Sulfurisphaera tokodaii [Sasaki 2008]
- 0.0078 mM for isopropylmalate (pH 8.0, 70°C, mutant enzyme C275T); Thermus thermophilus [Suzuki 2001]
- 0.008 mM for 3-isopropylmalate (pH 7.5, 70°C, recombinant mutant R284G); Sulfurisphaera tokodaii [Sasaki 2008]
- 0.0083 mM for (2R,3S)-3-isopropylmalate (mutant enzyme Y181A, at pH 7.5 and 25°C); Arabidopsis thaliana [Lee 2016]
- 0.0084 mM for DL-3-isopropylmalate (pH 8.0, 60°C, mutant V126I); Thermus thermophilus [Suzuki 2002]
- 0.0087 mM for (2R,3S)-3-isopropylmalate (pressure 100 MPa, 20°C, pH not specified in the publication); Shewanella oneidensis [Kasahara 2009]
- 0.0089 mM for isopropylmalate (pH 8.0, 70°C, wild-type enzyme); Thermus thermophilus [Suzuki 2001]
- 0.009 mM for 3-isopropylmalate (wild-type); Bacillus subtilis [Ohkuri 2007]
- 0.0091 mM for NAD+ (pH 8.0, 40°C, mutant V126S); Thermus thermophilus [Suzuki 2002]
- 0.0092 mM for (2R,3S)-3-isopropylmalate (wild-type, pH not specified in the publication, temperature not specified in the publication); Arabidopsis thaliana [He 2011a]
- 0.0092 mM for erythro-Lg-beta-isopropylmalate (pH 9.0, 22°C); Pseudomonas aeruginosa [Rabin 1969]
- 0.0092 mM for NAD+ (pH 8.0, 40°C, mutant V126A); Thermus thermophilus [Suzuki 2002]
- 0.0096 mM for isopropylmalate (pH 8.0, 70°C, mutant enzyme A31G/G43A/A709G); Thermus thermophilus [Suzuki 2001]
- 0.01 mM for (2R,3S)-3-isopropylmalate (acIPMDH-ML, pH 8.0, 70°C); synthetic construct [Furukawa 2020]
- 0.01 mM for (2R,3S)-3-isopropylmalate (ancIPMDH-IQ, pH 8.0, 70°C); synthetic construct [Furukawa 2020]
- 0.01 mM for isopropylmalate (pH 8.0, 70°C, mutant enzyme G376A); Thermus thermophilus [Suzuki 2001]
- 0.0109 mM for (2R,3S)-3-isopropylmalate (wild-type, pH not specified in the publication, temperature not specified in the publication); Arabidopsis thaliana [He 2011a]
- 0.011 mM for (2R,3S)-3-isopropylmalate (mutant F137L, pH not specified in the publication, temperature not specified in the publication); Arabidopsis thaliana [He 2011a]
- 0.011 mM for (2R,3S)-3-isopropylmalate (pH 7.5, 37°C); Escherichia coli [Khan 2020]
- 0.011 mM for isopropylmalate (pH 8.0, 70°C, mutant enzyme G43A); Thermus thermophilus [Suzuki 2001]
- 0.0114 mM for (2R,3S)-3-isopropylmalate (mutant enzyme V235A, at pH 7.5 and 25°C); Arabidopsis thaliana [Lee 2016]
- 0.012 mM for NAD+ (pH 7.3, 21°C, wild-type enzyme); Thermus thermophilus [Chen 1996]
- 0.012 mM for NAD+ (pH 8.0, 40°C, wild-type enzyme); Thermus thermophilus [Akanuma 2019]
- 0.0121 mM for DL-3-isopropylmalate (pH 8.0, 60°C, mutant V126L); Thermus thermophilus [Suzuki 2002]
- 0.0122 mM for (2R,3S)-3-isopropylmalate (mutant enzyme L106M, at pH 7.6 and 25°C); Shewanella oneidensis [Hamajima 2016]
- 0.0122 mM for (2R,3S)-3-isopropylmalate (wild type enzyme, at pH 7.6 and 25°C); Shewanella benthica [Hamajima 2016]
- 0.0122 mM for 3-isopropylmalate (mutant Glu253Leu); Bacillus subtilis [Ohkuri 2007]
- 0.013 mM for (2R,3S)-3-isopropylmalate (mutant enzyme D217A, at pH 7.6 and 20°C); Thermus thermophilus [Graczer 2016]

Enzyme: EC 1.1.1.85: 3-isopropylmalate dehydrogenase.

References:
[Onodera 1991] Onodera, K.; Moriyama, H.; Takenaka, A.; Tanaka, N.; Akutsu, N.; Muro, M.; Oshima, T.; Imada, K.; Sato, M.; Katsube, Y. Crystallization and preliminary X-ray studies of a Bacillus subtilis and Thermus thermophilus HB8 chimeric 3-isopropylmalate dehydrogenase (1991), J. Biochem., 109, 1-2.
[Yamada 1990] Yamada, T.; Akutsu, N.; Miyazaki, K.; Kakinuma, K.; Yoshida, M.; Oshima, T. Purification, catalytic properties, and thermal stability of threo-Ds-3-isopropylmalate dehydrogenase coded by leuB gene from an extreme thermophile, Thermus thermophilus strain HB8 (1990), J. Biochem., 108, 449-456.
[Inagaki 1990] Inagaki, K.; Kawaguchi, H.; Kuwata, Y.; Sugio, T.; Tanaka, H.; Tano, T. Cloning and expression of the Thiobacillus ferrooxidans 3-isopropylmalate dehydrogenase gene in Escherichia coli (1990), J. Ferment. Bioeng., 70, 71-74.
[Kakinuma 1989] Kakinuma, K.; Ozawa, K.; Fujimoto, Y.; Akutsu, N.; Oshima, T. Stereochemistry of the decarboxylation reaction catalysed by 3-isopropylmalate dehydrogenase from the thermophilic bacterium Thermus thermophilus (1989), J. Chem. Soc. Chem. Commun., 1989, 1190-1192.
[Kohlhaw 1988] Kohlhaw, G.B. beta-Isopropylmalate dehydrogenase from yeast (1988), Methods Enzymol., 166, 429-435.
[Okumura 1988] Okumura, H.; Tagami, H.; Fukaya, M.; Masai, H.; Kawamura, Y.; Horinouchi, S.; Beppu, T. Cloning of the beta-isopropylmalate dehydrogenase gene from Acetobacter aceti and its use for construction of a new host-vector system for Acetobacter (1988), Agric. Biol. Chem., 52, 3125-3129.
[Katsube 1988] Katsube, Y.; Tanaka, N.; Takenaka, A.; Yamada, T.; Oshima, T. Crystallization and preliminary X-ray data for 3-isopropylmalate dehydrogenase of Thermus thermophilus (1988), J. Biochem., 104, 679-680.
[Jenkinson 1988] Jenkinson, H.F.; Shep, G.P.; Shepherd, M.G. Cloning and expression of the 3-isopropylmalate dehydrogenase gene from Candida albicans (1988), FEMS Microbiol. Lett., 49, 285-288.
[Hamasawa 1987] Hamasawa, K.; Kobayashi, Y.; Harada, S.; Yoda, K.; Yamasaki, M.; Tamura, G. Molecular cloning and nucleotide sequence of the 3-isopropylmalate dehydrogenase gene of Candida utilis (1987), J. Gen. Microbiol., 133, 1089-1097.
[Sekiguchi 1986a] Sekiguchi, T.; Suda, M.; Sekiguchi, T.; Nosoh, Y. Cloning and DNA homology of 3-isopropylmalate dehydrogenase genes from thermophilic bacilli (1986), FEMS Microbiol. Lett., 36, 41-45.
[Sekiguchi 1986b] Sekiguchi, T.; Ortega-Cesena, J.; Nosoh, Y.; Ohashi, S.; Tsuda, K.; Kanaya, S. DNA and amino-acid sequences of 3-isopropylmalate dehydrogenase of Bacillus coagulans. Comparison with the enzymes of Saccharomyces cerevisiae and Thermus thermophilus (1986), Biochim. Biophys. Acta, 867, 36-44.
[Urano 1985] Urano, N.; Kanayama, H.; Karube, I. Restriction mapping and partial characterization of beta-isopropylmalate dehydrogenase gene cloned from Citrobacter freundii (1985), J. Biotechnol., 2, 39-45.
[Karube 1984] Karube, I.; Urano, N.; Kanayama, H. Cloning and expression of Citrobacter freundii beta-isopropylmalate dehydrogenase gene in both Escherichia coli and Bacillus subtilis (1984), Appl. Microbiol. Biotechnol., 20, 340-343.
[Sekiguchi 1984] Sekiguchi, T.; Harada, Y.; Shishido, K.; Nosoh, Y. Cloning of beta-isopropylmalate dehydrogenase gene from Bacillus coagulans in Escherichia coli and purification and properties of the enzyme (1984), Biochim. Biophys. Acta, 788, 267-273.
[Kato 1984] Kato, C.; Honda, H.; Kudo, T.; Horikoshi, K. Molecular cloning and Expression of beta-isopropylmalate dehydrogenase gene from alkalophilic Bacillus in Escherichia coli (1984), J. Ferment. Technol., 62, 77-80.
[Ishi 1983] Ishi, K.; Kudo, T.; Honda, H.; Horikoshi, K. Molecular cloning of beta-isopropylmalate dehydrogenase gene from Clostridium butyricum M588 (1983), Agric. Biol. Chem., 47, 2313-2317.
[Tanaka 1981] Tanaka, T.; Kawano, N.; Oshima, T. Cloning of 3-isopropylmalate dehydrogenase gene of an extreme thermophile and partial purification of the gene product (1981), Biochemistry, 89, 677-682.
[Hsu 1980] Hsu, Y.P.; Kohlhaw, G.B. Leucine biosynthesis in Saccharomyces cerevisiae. Purification and characterization of beta-isopropylmalate dehydrogenase (1980), J. Biol. Chem., 255, 7255-7260.
[Parsons 1970] Parsons, S.J.; Burns, R.O. beta-Isopropylmalate dehydrogenase (Salmonella typhimurium) (1970), Methods Enzymol., 17A, 793-799.
[Rabin 1969] Rabin, R.; Urbano, C.; Ajl, S.J. Isoenzymes of beta-isopropylmalate dehydrogenase from Pseudomonas aeruginosa (1969), Arch. Biochem. Biophys., 134, 259-261.
[Parsons 1969] Parsons, S.J.; Burns, R.O. Purification and properties of beta-isopropylmalate dehydrogenase (1969), J. Biol. Chem., 244, 996-1003.
[Burns 1963] Burns, R.O.; Umbarger, H.E.; Gross, S.R. The biosythesis of leucine. III. The conversation of alpha-hydroxy-beta-carboxyisocaproate to alpha-ketoisocaproate (1963), Biochemistry, 2, 1053-1058.
[Croft 1987] Croft, J.E.; Love, D.R.; Bergquist, P.L. Expression of leucine genes from an extremely thermophilic bacterium in Escherichia coli (1987), Mol. Gen. Genet., 210, 490-497.
[Wallon 1997a] Wallon, G.; Kryger, G.; Lovett, S.T.; Oshima, T.; Ringe, D.; Petsko, G.A. Crystal structures of Escherichia coli and Salmonella typhimurium 3-isopropylmalate dehydrogenase and comparison with their thermophilic counterpart from Thermus thermophilus (1997), J. Mol. Biol., 266, 1016-1031.
[Searles 1988] Searles, L.L.; Calvo, J.M. Permeabilized cell and radiochemical assay for beta-isopropylmalate dehydrogenase (1988), Methods Enzymol., 166, 225-229.
[Dean 1995] Dean, A.M.; Dvorak, L. The role of glutamate 87 in the kinetic mechanism of Thermus thermophilus isopropylmalate dehydrogenase (1995), Protein Sci., 4, 2156-2167.
[Suzuki 2001] Suzuki, T.; Yasugi, M.; Arisaka, F.; Yamagishi, A.; Oshima, T. Adaptation of a thermophilic enzyme, 3-isopropylmalate dehydrogenase, to low temperatures (2001), Protein Eng., 14, 85-91.
[Aoshima 1997] Aoshima, M.; Oshima, T. Stabilization of Escherichia coli isopropylmalate dehydrogenase by single amino acid substitution (1997), Protein Eng., 10, 249-254.
[Akanuma 1997] Akanuma, S.; Qu, C.; Yamagishi, A.; Tanaka, N.; Oshima, T. Effect of polar side chains at position 172 on thermal stability of 3-isopropylmalate dehydrogenase from Thermus thermophilus (1997), FEBS Lett., 410, 141-144.
[Chen 1996] Chen, R.; Greer, A.; Dean, A.M. Redesigning secondary structure to invert coenzyme specificity in isopropylmalate dehydrogenase (1996), Proc. Natl. Acad. Sci. USA, 93, 12171-12176.
[Qu 2001] Qu, C.; Akanuma, S.; Tanaka, N.; Moriyama, H.; Oshima, T. Design, X-ray crystallography, molecular modelling and thermal stability studies of mutant enzymes at site 172 of 3-isopropylmalate dehydrogenase from Thermus thermophilus (2001), Acta Crystallogr. Sect. D, 57, 225-232.
[Matsunami 1998] Matsunami, H.; Kawaguchi, H.; Inagaki, K.; Eguchi, T.; Kakinuma, K.; Tanaka, H. Overproduction and substrate specificity of 3-isopropylmalate dehydrogenase from Thiobacillus ferrooxidans (1998), Biosci. Biotechnol. Biochem., 62, 372-373.
[Yoda 1995] Yoda, E.; Anraku, Y.; Kirino, H.; Wakagi, T.; Oshima, T. Purification and characterization of 3-isopropylmalate dehydrogenase from a thermoacidophilic archaebacterium Sulfolobus sp. strain 7 (1995), FEMS Microbiol. Lett., 131, 243-247.
[Kawaguchi 1993] Kawaguchi, H.; Inagaki, K.; Kuwata, Y.; Tanaka, H.; Tano, T. 3-Isopropylmalate dehydrogenase from chemolithoautotroph Thiobacillus ferrooxidans: DNA sequence, enzyme purification, and characterization (1993), J. Biochem., 114, 370-377.
[Wallon 1997b] Wallon, G.; Yamamoto, K.; Kirino, H.; Yamagishi, A.; Lovett, S.T.; Petsko, G.A.; Oshima, T. Purification, catalytic properties and thermostability of 3-isopropylmalate dehydrogenase from Escherichia coli (1997), Biochim. Biophys. Acta, 1337, 105-112.
[Hurley 1994] Hurley, J.H.; Dean, A.M. Structure of 3-isopropylmalate dehydrogenase in complex with NAD+: ligand-induced loop closing and mechanism for cofactor specificity (1994), Structure, 2, 1007-1016.
[Imada 1998] Imada, K.; Inagaki, K.; Matsunami, H.; Kawaguchi, H.; Tanaka, H.; Tanaka, N.; Namba, K. Structure of 3-isopropylmalate dehydrogenase in complex with 3-isopropylmalate at 2.0 A resolution: the role of Glu88 in the unique substrate-recognition mechanism (1998), Structure, 6, 971-982.
[Moriyma 1995] Moriyma, H.; Onodera, K.; Sakurai, M.; Tanaka, N.; Kirino-Kagawa, H.; Oshima, T.; Katsube, Y. The crystal structures of mutated 3-isopropylmalate dehydrogenase from Thermus thermophilus HB8 and their relationship to the thermostability of the enzyme (1995), J. Biochem., 117(2), 408-413.
[Tsuchiya 1997] Tsuchiya, D.; Sekiguchi, T.; Takenaka, A. Crystal structure of 3-isopropylmalate dehydrogenase from the moderate facultative thermophile, Bacillus coagulans: two strategies for thermostabilization of protein structures (1997), J. Biochem., 122, 1092-1104.
[Singh 2005] Singh, R.K.; Kefala, G.; Janowski, R.; Mueller-Dieckmann, C.; von Kries, J.P.; Weiss, M.S. The High-resolution Structure of LeuB (Rv2995c) from Mycobacterium tuberculosis (2005), J. Mol. Biol., 346, 1-11.
[Suzuki 2002] Suzuki, T.; Yasugi, M.; Arisaka, F.; Oshima, T.; Yamagishi, A. Cold-adaptation mechanism of mutant enzymes of 3-isopropylmalate dehydrogenase from Thermus thermophilus (2002), Protein Eng., 15, 471-476.
[Nozawa 2005] Nozawa, A.; Takano, J.; Miwa, K.; Nakagawa, Y.; Fujiwara, T. Cloning of cDNAs encoding isopropylmalate dehydrogenase from Arabidopsis thaliana and accumulation patterns of their transcripts (2005), Biosci. Biotechnol. Biochem., 69, 806-810.
[Watanabe 2006a] Watanabe, K.; Yamagishi, A. The effects of multiple ancestral residues on the Thermus thermophilus 3-isopropylmalate dehydrogenase (2006), FEBS Lett., 580, 3867-3871.
[Watanabe 2006b] Watanabe, K.; Ohkuri, T.; Yokobori, S.; Yamagishi, A. Designing thermostable proteins: ancestral mutants of 3-isopropylmalate dehydrogenase designed by using a phylogenetic tree (2006), J. Mol. Biol., 355, 664-674.
[Kalinina 2006] Kalinina, O.V.; Gelfand, M.S. Amino acid residues that determine functional specificity of NADP- and NAD-dependent isocitrate and isopropylmalate dehydrogenases (2006), Proteins, 64, 1001-1009.
[Lunzer 2005] Lunzer, M.; Miller, S.P.; Felsheim, R.; Dean, A.M. The biochemical architecture of an ancient adaptive landscape (2005), Science, 310, 499-501.
[Suzuki 1997] Suzuki, T.; Inoki, Y.; Yamagishi, A.; Iwasaki, T.; Wakagi, T.; Oshima, T. Molecular and phylogenetic characterization of isopropylmalate dehydrogenase of a thermoacidophilic archaeon, Sulfolobus sp. strain 7 (1997), J. Bacteriol., 179, 1174-1179.
[Graczer 2007] Graczer, E.; Varga, A.; Hajdu, I.; Melnik, B.; Szilagyi, A.; Semisotnov, G.; Zavodszky, P.; Vas, M. Rates of unfolding, rather than refolding, determine thermal stabilities of thermophilic, mesophilic, and psychrotrophic 3-isopropylmalate dehydrogenases (2007), Biochemistry, 46, 11536-11549.
[Ohkuri 2007] Ohkuri, T.; Yamagishi, A. The effects of mutations at position 253 on the thermostability of the Bacillus subtilis 3-isopropylmalate dehydrogenase subunit interface (2007), J. Biochem., 141, 791-797.
[Graczer 2009] Graczer, E.; Varga, A.; Melnik, B.; Semisotnov, G.; Zavodszky, P.; Vas, M. Symmetrical refolding of protein domains and subunits: example of the dimeric two-domain 3-isopropylmalate dehydrogenases (2009), Biochemistry, 48, 1123-1134.
[Hajdu 2009] Hajdu, I.; Szilagyi, A.; Kardos, J.; Zavodszky, P. A link between hinge-bending domain motions and the temperature dependence of catalysis in 3-isopropylmalate dehydrogenase (2009), Biophys. J., 96, 5003-5012.
[Sasaki 2008] Sasaki, M.; Uno, M.; Akanuma, S.; Yamagishi, A. Random mutagenesis improves the low-temperature activity of the tetrameric 3-isopropylmalate dehydrogenase from the hyperthermophile Sulfolobus tokodaii (2008), Protein Eng. Des. Sel., 21, 721-727.
[Merli 2010] Merli, A.; Manikandan, K.; Graczer, E.; Schuldt, L.; Singh, R.K.; Zavodszky, P.; Vas, M.; Weiss, M.S. Crystallization and preliminary X-ray diffraction analysis of various enzyme-substrate complexes of isopropylmalate dehydrogenase from Thermus thermophilus (2010), Acta Crystallogr. Sect. F, 66, 738-743.
[Suzuki 2010] Suzuki, Y.; Asada, K.; Miyazaki, J.; Tomita, T.; Kuzuyama, T.; Nishiyama, M. Enhancement of latent 3-isopropylmalate dehydrogenase activity of promiscuous homoisocitrate dehydrogenase by directed evolution (2010), Biochem. J., 431, 401-410.
[Nango 2009] Nango, E.; Yamamoto, T.; Kumasaka, T.; Eguchi, T. Crystal structure of 3-isopropylmalate dehydrogenase in complex with NAD(+) and a designed inhibitor (2009), Bioorg. Med. Chem., 17, 7789-7794.
[Kasahara 2009] Kasahara, R.; Sato, T.; Tamegai, H.; Kato, C. Piezo-adapted (2R,3S)-3-isopropylmalate dehydrogenase of the obligate piezophile Shewanella benthica DB21MT-2 isolated from the 11,000-m depth of the Mariana Trench (2009), Biosci. Biotechnol. Biochem., 73, 2541-2543.
[Graczer 2011a] Graczer, E.; Konarev, P.V.; Szimler, T.; Bacso, A.; Bodonyi, A.; Svergun, D.I.; Zavodszky, P.; Vas, M. Essential role of the metal-ion in the IPM-assisted domain closure of 3-isopropylmalate dehydrogenase (2011), FEBS Lett., 585, 3297-3302.
[He 2011a] He, Y.; Galant, A.; Pang, Q.; Strul, J.; Balogun, S.; Jez, J.; Chen, S. Structural and functional evolution of isopropylmalate dehydrogenases in the leucine and glucosinolate pathways of Arabidopsis thaliana (2011), J. Biol. Chem., 286, 28794-28801.
[Graczer 2016] Graczer, E.; Szimler, T.; Garamszegi, A.; Konarev, P.V.; Labas, A.; Olah, J.; Pallo, A.; Svergun, D.I.; Merli, A.; Zavodszky, P.; Weiss, M.S.; Vas, M. Dual role of the active site residues of Thermus thermophilus 3-isopropylmalate dehydrogenase: chemical catalysis and domain closure (2016), Biochemistry, 55, 560-574.
[Hamajima 2014] Hamajima, Y.; Nagae, T.; Watanabe, N.; Kato-Yamada, Y.; Imai, T.; Kato, C. Pressure effects on the chimeric 3-isopropylmalate dehydrogenases of the deep-sea piezophilic Shewanella benthica and the atmospheric pressure-adapted Shewanella oneidensis (2014), Biosci. Biotechnol. Biochem., 78, 469-471.
[Hamajima 2016] Hamajima, Y.; Nagae, T.; Watanabe, N.; Ohmae, E.; Kato-Yamada, Y.; Kato, C. Pressure adaptation of 3-isopropylmalate dehydrogenase from an extremely piezophilic bacterium is attributed to a single amino acid substitution (2016), Extremophiles, 20, 177-186.
[Takahashi 2016] Takahashi, K.; Nakanishi, F.; Tomita, T.; Akiyama, N.; Lassak, K.; Albers, S.V.; Kuzuyama, T.; Nishiyama, M. Characterization of two ?-decarboxylating dehydrogenases from Sulfolobus acidocaldarius (2016), Extremophiles, 20, 843-853.
[Pallo 2014] Pallo, A.; Olah, J.; Graczer, E.; Merli, A.; Zavodszky, P.; Weiss, M.S.; Vas, M. Structural and energetic basis of isopropylmalate dehydrogenase enzyme catalysis (2014), FEBS J., 281, 5063-5076.
[Graczer 2015] Graczer, E.; Pallo, A.; Olah, J.; Szimler, T.; Konarev, P.V.; Svergun, D.I.; Merli, A.; Zavodszky, P.; Weiss, M.S.; Vas, M. Glutamate 270 plays an essential role in K+-activation and domain closure of Thermus thermophilus isopropylmalate dehydrogenase (2015), FEBS Lett., 589, 240-245.
[Lee 2016] Lee, S.G.; Nwumeh, R.; Jez, J.M. Structure and mechanism of isopropylmalate dehydrogenase from Arabidopsis thaliana: insights on leucine and aliphatic glucosinolate biosynthesis (2016), J. Biol. Chem., 291, 13421-13430.
[Sharma 2015] Sharma, R.; Sastry, G.N. Deciphering the dynamics of non-covalent interactions affecting thermal stability of a protein: molecular dynamics study on point mutant of Thermus thermophilus isopropylmalate dehydrogenase (2015), PLoS ONE, 10, e0144294.
[He 2013] He, Y.; Dai, S.; Dufresne, C.; Zhu, N.; Pang, Q.; Chen, S. Integrated proteomics and metabolomics of Arabidopsis acclimation to gene-dosage dependent perturbation of isopropylmalate dehydrogenases (2013), PLoS ONE, 8, e57118.
[Khan 2020] Khan, M.S.; Gargiulo, S.; Soumillion, P. Promiscuous activity of 3-isopropylmalate dehydrogenase produced at physiological level affords Escherichia coli growth on D-malate (2020), FEBS Lett., 594, 2421-2430 .
[Furukawa 2020] Furukawa, R.; Toma, W.; Yamazaki, K.; Akanuma, S. Ancestral sequence reconstruction produces thermally stable enzymes with mesophilic enzyme-like catalytic properties (2020), Sci. Rep., 10, 15493 .
[Akanuma 2019] Akanuma, S.; Bessho, M.; Kimura, H.; Furukawa, R.; Yokobori, S.; Yamagishi, A. Establishment of mesophilic-like catalytic properties in a thermophilic enzyme without affecting its thermal stability (2019), Sci. Rep., 9, 9346 .